MNXR120839: palmitate:holo-[(hydroxy)phthioceranic acid synthase] ligase

Reaction: diphosphate + octadecanoyl-AMP = H(+) + octadecanoate + ATP
Mass and charge balanced.
EC numbers: 6.2.1.57 (long-chain fatty acid adenylase/transferase FadD23)

The same reaction in each source database:
- KEGG R12393 (palmitate:holo-[(hydroxy)phthioceranic acid synthase] ligase): ATP + Octadecanoic acid <=> Diphosphate + (Stearoyl)adenylate
- MetaCyc RXN-17325: ATP + stearate + H+ => diphosphate + (stearoyl)adenylate
- Rhea 59208: octadecanoate + ATP + H(+) = octadecanoyl-AMP + diphosphate
- ModelSEED rxn41918: ATP + ocdca = PPi + (octadecanoyl)adenylate
